Pathway figure: Nuclear Receptors in the Pathogenesis and Treatment of Non-alcoholic Fatty Liver Disease
Paper: The Role of Nuclear Receptors in the Pathogenesis and Treatment of Non-alcoholic Fatty Liver Disease. Zhenhua Yang, et al. Int J Biol Sci. 2024;20(1):113-126. PMC10750283, F4
Possible Homo sapiens genes, matched automatically to the figure's text: FGFR4, FGF19, PPARA, LPIN1, DGAT2, CYP7A1

Caption: The role of FXR in NAFLD. Activation of FXR by bile acid (BA) ligands leads to a reduction in bile acid production and an enhancement of lipid and glucose metabolism. In terms of the bile acid pathway, this activation results in the upregulation of FGF19 and the downregulation of CYP7A1, consequently leading to a decrease in bile acid synthesis. Additionally, the activation of FXR increases the levels of SHP, which subsequently lowers the expression of SREBP1c, PEPCK, and G6Pase. As a result, there is an increase in both lipid and glucose metabolism. Abbreviations: GLP-1: Glucagon-Like Peptide 1; FGF19: Fibroblast Growth Factor 19; FGFR: Fibroblast Growth Factor Receptor; FA: Fatty Acid; BA: Bile Acid; LXRE: Liver X Receptor Response Element; SHP: Small Heterodimer Partner; CYP7A1: Cholesterol 7 Alpha-Hydroxylase.
